C4A: innate immunity interactions
Curated in InnateDB. Organism: Homo sapiens.

- C1S physically interacts with C4A (physical interaction; C1S as enzyme, C4A as enzyme target). surface plasmon resonance, PMID 22949645
- CTSL1 interacts with C4A (physical association; CTSL1 as enzyme, C4A as enzyme target). protease assay, PMID 24315997
- Cleavage reaction involving C1S and C4A (cleavage reaction; C1S as enzyme, C4A as enzyme target). cleavage assay, PMID 22949645
- MASP2 physically interacts with C4A (physical interaction). x-ray crystallography, PMID 22949645